Possible Homo sapiens genes, matched automatically to the figure's text: HMGCR, ACACA, ACLY, FASN
Possible Mus musculus genes, matched automatically to the figure's text: Hk, Hmgcr, Acaca, Acly, Fasn

Caption: Metabolism of a resting uninfected cell. In a resting cell, glucose is actively imported and used to fuel oxidative phosphorylation. The glycolytic pathway in the cytosol converts glucose to pyruvate. Pyruvate is imported into the mitochondria where it is used to generate NADH and FADH through the TCA cycle. NADH and FADH can be oxidised by the electron transport chain to generate ATP. Citrate generated in the mitochondria can be shuttled out to generate cholesterol and fatty acids when this is required. Repression arrows indicate specific drug inhibitors. Glucose-6-P can also be shuttled to the pentose phosphate pathway where it can be used for generation of NADPH, nucleotides and purines. GLUT glucose transporter, TCA cycle tricarboxylic acid cycle
Paper: Infection homeostasis: implications for therapeutic and immune programming of metabolism in controlling infection. Konstantinos Kotzamanis, et al. Med Microbiol Immunol. 2015;204(3):395-407. PMC4439431, F1
Pathway figure: Metabolism of a resting uninfected cell
